MNXR114903: mannitol oxidase

Reaction: D-mannitol (MNXM1104590) + O2 (MNXM735438) = aldehydo-D-mannose (MNXM1105806) + H2O2 (MNXM732620)
Mass and charge balanced.
Compounds:
- D-mannitol (MNXM1104590; chebi:16899), C6H14O6, charge 0, SMILES OC[C@@H](O)[C@@H](O)[C@H](O)[C@H](O)CO
- O2 (MNXM735438; chebi:15379), O2, charge 0, SMILES O=O
- aldehydo-D-mannose (MNXM1105806; chebi:37675), C6H12O6, charge 0, SMILES O=C[C@@H](O)[C@@H](O)[C@H](O)[C@H](O)CO
- H2O2 (MNXM732620; chebi:16240), H2O2, charge 0, SMILES [H]OO[H]
EC numbers: 1.1.3.40 (D-mannitol oxidase)

The same reaction in each source database:
- MetaCyc 1.1.3.40-RXN: dioxygen + D-mannitol => aldehydo-D-mannose + hydrogen peroxide
- ModelSEED rxn16899 (mannitol oxidase; 1.1.3.40-RXN.c; D-arabitol oxidase; D-mannitol oxidase; mannitol:oxygen oxidoreductase (cyclizing)): O2 + D-Mannitol = H2O2 + MANNOSE
